PI3K-AKT-mTOR Pathway as a Pro-Survival Signaling and Resistance-Mediating Mechanism to Therapy of Prostate Cancer
Role of PI3K-AKT-mTOR Pathway as a Pro-Survival Signaling and Resistance-Mediating Mechanism to Therapy of Prostate Cancer. Thanakorn Pungsrinont, et al. Int J Mol Sci. 2021 Oct;22(20):11088. PMC8538152, F1

PI3K-AKT-mTOR interplays in genomic and non-genomic AR signaling. AR signaling can be classified into genomic and non-genomic signaling. Genomic AR signaling involves the translocation of activated AR into the nucleus, the binding to ARE of target genes, and the regulation of transcription activity. In contrast, non-genomic AR signaling does not require AR translocation and DNA binding. In general, AR activation is initiated from the binding of androgen to the receptor, which leads to conformational changes and dissociation of AR from chaperones such as HSPs. This is known as androgen- or ligand-dependent genomic signaling (dark green arrows). However, in the absence of androgens, AR can be activated via phosphorylation mediated by multiple cytoplasmic factors including AKT, a key biological processing factor of the PI3K-AKT-mTOR pathway. Thus, it is considered as ligand-independent genomic AR signaling (light green arrows). In turn, as non-genomic AR signaling (red arrows), the activation of AR can activate the PI3K-AKT-mTOR pathway by interacting with PI3K and AKT. Activation of PI3K-AKT triggers downstream effectors, including mTOR and other signaling cascades, leading to the promotion of growth, proliferation, survival, metabolism, migration, etc. AKT, protein kinase B; AR, androgen receptor; ARE, androgen response element; EIF4E, eukaryotic translation initiation factor 4E; GPCR, G-protein-coupled receptor; HSPs, heat shock proteins; mTORC1/2, mammalian target of Rapamycin complex 1/2; P, phosphorylation; PDK1, phosphoinositide-dependent kinase 1; PI3K, phosphatidylinositol-3-kinase; PIP2, phosphatidylinositol-4,5-biphosphate; PIP3, phosphatidyl-inositol-3,4,5-biphosphate; p70S6K, p70S6 kinase; RTK, receptor tyrosine kinase; S6, ribosomal S6 protein; 4EBP1, 4E binding protein 1.

Automatic matches of the figure's words to Homo sapiens gene names (unchecked): PDK1, EIF4E
